L-isoleucine biosynthesis in Nitrosococcus oceani (strain ATCC 19707 / BCRC 17464 / JCM 30415 / NCIMB 11848 / C-107)

Class: Amino-acid biosynthesis

Sub-pathway: L-isoleucine from 2-oxobutanoate
Step 2 of 4: Ketol-acid reductoisomerase (NADP(+)), gene ilvC (Noc_2518), UniProt Q3J875, EC 1.1.1.86
  (2R)-2,3-dihydroxy-3-methylbutanoate + NADP(+) = (2S)-2-acetolactate + NADPH + H(+) [RHEA:22068]
  (2R,3R)-2,3-dihydroxy-3-methylpentanoate + NADP(+) = (S)-2-ethyl-2-hydroxy-3-oxobutanoate + NADPH + H(+) [RHEA:13493]
  Cofactors: Mg(2+)
  Function: Involved in the biosynthesis of branched-chain amino acids (BCAA). Catalyzes an alkyl-migration followed by a ketol-acid reduction of (S)-2-acetolactate (S2AL) to yield (R)-2,3-dihydroxy-isovalerate. In the isomerase reaction, S2AL is rearranged via a Mg-dependent methyl migration to produce 3-hydroxy-3-methyl-2-ketobutyrate (HMKB). In the reductase reaction, this 2-ketoacid undergoes a metal-dependent reduction by NADPH to yield (R)-2,3-dihydroxy-isovalerate.
  Evidence for the pathway: by sequence model
Step 3 of 4: Dihydroxy-acid dehydratase, gene ilvD (Noc_2001), UniProt Q3J9N3, EC 4.2.1.9
  (2R)-2,3-dihydroxy-3-methylbutanoate => 3-methyl-2-oxobutanoate + H2O [RHEA:24809]
  (2R,3R)-2,3-dihydroxy-3-methylpentanoate => (S)-3-methyl-2-oxopentanoate + H2O [RHEA:27694]
  Cofactors: [2Fe-2S] cluster, Mg(2+)
  Function: Functions in the biosynthesis of branched-chain amino acids. Catalyzes the dehydration of (2R,3R)-2,3-dihydroxy-3-methylpentanoate (2,3-dihydroxy-3-methylvalerate) into 2-oxo-3-methylpentanoate (2-oxo-3-methylvalerate) and of (2R)-2,3-dihydroxy-3-methylbutanoate (2,3-dihydroxyisovalerate) into 2-oxo-3-methylbutanoate (2-oxoisovalerate), the penultimate precursor to L-isoleucine and L-valine, respectively.
  Evidence for the pathway: by sequence model
